Reaction: Oleoyl-CoA + D-Sphingosine <-> Coenzyme A + N-Oleoyl-D-sphingosine (SABIO-RK)
MetaNetX Reaction: MNXR129930

Bos taurus: sphingosine N-acyltransferase (EC 2.3.1.24). Source: Partial purification and characterization of sphingosine N-acyltransferase (ceramide synthase) from bovine liver mitochondrion-rich fraction (PMID 9655376).
  D-Sphingosine + Oleoyl-CoA => Coenzyme A + N-Oleoyl-D-sphingosine; tissue liver; rate law Michaelis-Menten; pH 7.4, 37 °C; Vmax/Km(Oleoyl-CoA) 0.0006717 l g^-1 s^-1, Km(Oleoyl-CoA) 0.00018 M, concentration(D-Sphingosine) 0.0005 M, concentration(Oleoyl-CoA) 1e-05 to 0.0008 M, Vmax 1.208e-07 mol s^-1 g^-1